Organism: Homo sapiens

Regulation collected from pathway and interaction resources:
- EGR1 (Early growth response protein 1) induces transcription of [this gene product] [ExTRI, GEREDB, NTNU.Curated, Pavlidis2021, TRRUST, DoRothEA confidence D; PMID 20054233]
- NFYA (Nuclear transcription factor Y subunit alpha) induces transcription of [this gene product] [NTNU.Curated, SIGNOR, TRRUST, DoRothEA confidence D; PMID 18496767]
- NFYB (Nuclear transcription factor Y subunit beta) induces transcription of [this gene product] [SIGNOR, TRRUST, DoRothEA confidence D; PMID 18496767]
- NFYC (Nuclear transcription factor Y subunit gamma) induces transcription of [this gene product] [SIGNOR, TRRUST, DoRothEA confidence D; PMID 18496767]
- SP3 (Transcription factor Sp3) represses transcription of [this gene product] [ExTRI, NTNU.Curated, SIGNOR, TRRUST, DoRothEA confidence D; PMID 18496767]
- ZNF148 (Zinc finger protein 148) represses transcription of [this gene product] [ExTRI, NTNU.Curated, SIGNOR, TRRUST, DoRothEA confidence D; PMID 18496767]

Intercellular roles and location: intracellular

Target: SOX18
Identifier: P35713
Protein name: Transcription factor SOX-18